A biochemical reaction

Equation
Thiamin triphosphate + H2O <=> Thiamin diphosphate + Orthophosphate

Compounds
* H2O (C00001, H2O)
* Orthophosphate (C00009, H3PO4)
* Thiamin diphosphate (C00068, C12H19N4O7P2S)
* Thiamin triphosphate (C03028, C12H20N4O10P3S)

Substrate-product pairs
* Thiamin diphosphate / Thiamin triphosphate (RC00002)

Pathways
* Thiamine metabolism (map00730)
* Metabolic pathways (map01100)

This reaction is thiamin-triphosphate phosphohydrolase.
KEGG reaction R00618

Enzymes
* thiamine-triphosphatase (EC 3.6.1.28)

Orthologs
* thiamine-triphosphatase (THTPA, K05307): human THTPA

Cross-references
* RHEA: 11747
